MNXR182865: D-Glucose-1-phosphate:D-glucose-1-phosphate 6-phosphotransferase

Reaction: alpha-D-glucose 1,6-bisphosphate + alpha-D-glucose = 2 alpha-D-glucose 1-phosphate
Mass and charge balanced.
Compounds:
- alpha-D-glucose 1,6-bisphosphate (MNXM1102141; chebi:58392), C6H10O12P2, charge -4, SMILES O=P([O-])([O-])OC[C@H]1O[C@H](OP(=O)([O-])[O-])[C@H](O)[C@@H](O)[C@@H]1O
- alpha-D-glucose (MNXM1105027; chebi:17925), C6H12O6, charge 0, SMILES OC[C@H]1O[C@H](O)[C@H](O)[C@@H](O)[C@@H]1O
- alpha-D-glucose 1-phosphate (MNXM1364214; chebi:58601), C6H11O9P, charge -2, SMILES O=P([O-])([O-])O[C@H]1O[C@H](CO)[C@@H](O)[C@H](O)[C@H]1O

The same reaction in each source database:
- ModelSEED rxn39279 (D-Glucose-1-phosphate:D-glucose-1-phosphate 6-phosphotransferase): 2 Glucose-1-phosphate = D-glucose-1,6-biphosphate + alpha-D-Glucose
